Pathway: pimeloyl-CoA biosynthesis
Organism: Staphylococcus aureus (strain N315)

Class: Metabolic intermediate metabolism

Sub-pathway: pimeloyl-CoA from pimelate
Step 1 of 1: 6-carboxyhexanoate--CoA ligase, gene bioW (SA2211), UniProt P67550, EC 6.2.1.14
  heptanedioate + ATP + CoA = 6-carboxyhexanoyl-CoA + AMP + diphosphate [RHEA:14781]
  Cofactors: Mg(2+)
  Function: Catalyzes the transformation of pimelate into pimeloyl-CoA with concomitant hydrolysis of ATP to AMP.
  Evidence for the pathway: by sequence model
